Molybdopterin biosynthesis in Clostridium botulinum (strain Alaska E43 / Type E3)

Class: Cofactor biosynthesis

Member: Cyclic pyranopterin monophosphate synthase, gene moaC (CLH_1100), UniProt B2V3T7, EC 4.6.1.17
  (8S)-3',8-cyclo-7,8-dihydroguanosine 5'-triphosphate = cyclic pyranopterin phosphate + diphosphate [RHEA:49580]
  Evidence for the pathway: by sequence model
